Pathway figure: PI3K/Akt signalling and its activation in cancer
Paper: Akt as a target for cancer therapy: more is not always better (lessons from studies in mice). Qi Wang, et al. Br J Cancer. 2017 Jul 11;117(2):159-163. PMC5520506, F1
Possible Homo sapiens genes, matched automatically to the figure's text: IGF1, AKT3, AKT1, AKT2, PDK1, PTEN

Caption: The PI3K/Akt signalling and its activation in cancer. The catalytic subunit of PI3K, p110, is activated by the binding of the regulatory subunit, p85, either to insulin receptor substrate (IRS) proteins downstream of IGF1 or insulin receptor or to the intracellular domain of tyrosine kinase receptors. Activated Ras activates p110 through physical interaction. Lesions that activate the pathway in cancer are indicated (see text for details).
